Relations of Homo sapiens IL2 in NCI Pathway Interaction Database, through Pathway Commons
The pairs below are inferred automatically from reactions and complexes. Any citations are for those, not for the pair itself.

IL2 catalyses a step that follows the step catalysed by PIP5K1A [PMID 1652056, 7982920, 8052307, 8632828, 9029085, 9307042 and 25 more]; PIP5K1B [PMID 1652056, 7982920, 8052307, 8632828, 9029085, 9307042 and 30 more]; PIP5K1C [PMID 1652056, 7982920, 8052307, 8632828, 9029085, 9307042 and 30 more]; PITPNA [PMID 1652056, 7982920, 8052307, 9029085, 9307042, 9593664 and 24 more].
IL2 catalyses a step that precedes the step catalysed by CSF2 [PMID 1652056, 7556092, 7982920, 8052307, 8643691, 9029085 and 34 more]; CSF2RA [PMID 1652056, 7556092, 7982920, 8052307, 8643691, 9029085 and 34 more]; CSF2RB [PMID 1652056, 7556092, 7982920, 8052307, 8643691, 9029085 and 34 more]; INPP5D [PMID 1652056, 7556092, 7982920, 8052307, 8643691, 9029085 and 34 more]; INPPL1 [PMID 1652056, 7556092, 7982920, 8052307, 8643691, 9029085 and 34 more]; JAK2 [PMID 1652056, 7556092, 7982920, 8052307, 8643691, 9029085 and 34 more].